Pathway: protein lipoylation via endogenous pathway
Organism: Rickettsia prowazekii (strain Madrid E)

Class: Protein modification

Sub-pathway: protein N(6)-(lipoyl)lysine from octanoyl-[acyl-carrier-protein]
Step 1 of 2: Octanoyltransferase, gene lipB (RP876), UniProt Q9ZC91, EC 2.3.1.181
  octanoyl-[ACP] + L-lysyl-[protein] = N(6)-octanoyl-L-lysyl-[protein] + holo-[ACP] + H(+) [RHEA:17665]
  Location: Cytoplasm
  Evidence for the pathway: by sequence model
Step 2 of 2: Lipoyl synthase, gene lipA (RP742), UniProt O05959, EC 2.8.1.8
  [[Fe-S] cluster scaffold protein carrying a second [4Fe-4S](2+) cluster] + N(6)-octanoyl-L-lysyl-[protein] + 2 oxidized [2Fe-2S]-[ferredoxin] + 2 S-adenosyl-L-methionine + 4 H(+) = [[Fe-S] cluster scaffold protein] + N(6)-[(R)-dihydrolipoyl]-L-lysyl-[protein] + 4 Fe(3+) + 2 hydrogen sulfide + 2 5'-deoxyadenosine + 2 L-methionine + 2 reduced [2Fe-2S]-[ferredoxin] [RHEA:16585]
  Cofactors: [4Fe-4S] cluster
  Location: Cytoplasm
  Function: Catalyzes the radical-mediated insertion of two sulfur atoms into the C-6 and C-8 positions of the octanoyl moiety bound to the lipoyl domains of lipoate-dependent enzymes, thereby converting the octanoylated domains into lipoylated derivatives.
  Evidence for the pathway: by sequence model
